An enzyme

Reaction:
dTDP-4-dehydro-6-deoxy-alpha-D-glucopyranose = dTDP-3,4-didehydro-2,6-dideoxy-alpha-D-glucose + H2O (overall reaction)
(1a) dTDP-4-dehydro-6-deoxy-alpha-D-glucopyranose = dTDP-2,6-dideoxy-D-glycero-hex-2-enos-4-ulose + H2O
(1b) dTDP-2,6-dideoxy-D-glycero-hex-2-enos-4-ulose = dTDP-3,4-didehydro-2,6-dideoxy-alpha-D-glucose (spontaneous)

Reactions in KEGG:
dTDP-4-oxo-6-deoxy-D-glucose <=> dTDP-3,4-dioxo-2,6-dideoxy-D-glucose + H2O (R05518)
dTDP-4-oxo-6-deoxy-D-glucose <=> dTDP-2,6-dideoxy-D-glycero-hex-2-enos-4-ulose + H2O (R06428)
dTDP-2,6-dideoxy-D-glycero-hex-2-enos-4-ulose <=> dTDP-3,4-dioxo-2,6-dideoxy-D-glucose (R11034)

Substrates:
dTDP-4-dehydro-6-deoxy-alpha-D-glucopyranose; dTDP-2,6-dideoxy-D-glycero-hex-2-enos-4-ulose

Products:
dTDP-3,4-didehydro-2,6-dideoxy-alpha-D-glucose; H2O; dTDP-2,6-dideoxy-D-glycero-hex-2-enos-4-ulose

Pathways:
Polyketide sugar unit biosynthesis (map00523)
Biosynthesis of vancomycin group antibiotics (map01055)
Metabolic pathways (map01100)
Biosynthesis of secondary metabolites (map01110)

This enzyme is dTDP-4-dehydro-6-deoxy-alpha-D-glucopyranose 2,3-dehydratase.
EC 4.2.1.159
Class: Lyases > Carbon-oxygen lyases > Hydro-lyases
Systematic name: dTDP-4-dehydro-6-deoxy-alpha-D-glucopyranose hydro-lyase (dTDP-2,6-dideoxy-D-glycero-hex-2-enos-4-ulose-forming)
Also called: jadO (gene name); evaA (gene name); megBVI (gene name); eryBV (gene name); mtmV (gene name); oleV (gene name); spnO (gene name); TDP-4-keto-6-deoxy-D-glucose 2,3-dehydratase; dTDP-4-dehydro-6-deoxy-alpha-D-glucopyranose hydro-lyase (dTDP-(2R,6S)-2,4-dihydroxy-6-methyl-2,6-dihydropyran-3-one-forming)

Comment:
The enzyme participates in the biosynthesis of several deoxysugars, including beta-L-4-epi-vancosamine, alpha-L-megosamine, L- and D-olivose, D-oliose, D-mycarose, forosamine and beta-L-digitoxose. In vitro the intermediate can undergo a spontaneous decomposition to maltol [2,3].

Orthologs:
dTDP-4-dehydro-6-deoxy-alpha-D-glucopyranose 2,3-dehydratase (evaA, eryBVI, K16435)

History:
EC 4.2.1.159 created 2015

References:
Aguirrezabalaga I et al. Identification and expression of genes involved in biosynthesis of L-oleandrose and its intermediate L-olivose in the oleandomycin producer Streptomyces antibioticus. Antimicrob Agents Chemother 44:1266-75 (2000) PMID:10770761
Chen H et al. Deoxysugars in glycopeptide antibiotics: enzymatic synthesis of TDP-L-epivancosamine in chloroeremomycin biosynthesis. Proc Natl Acad Sci U S A 97:11942-7 (2000) PMID:11035791
Gonzalez A et al. The mtmVUC genes of the mithramycin gene cluster in Streptomyces argillaceus are involved in the biosynthesis of the sugar moieties. Mol Gen Genet 264:827-35 (2001) PMID:11254130
Wang L et al. Biosynthesis of the dideoxysugar component of jadomycin B: genes in the jad cluster of Streptomyces venezuelae ISP5230 for L-digitoxose assembly and transfer to the angucycline aglycone. Microbiology 148:1091-103 (2002) PMID:11932454
Hong L et al. In vitro characterization of the enzymes involved in TDP-D-forosamine biosynthesis in the spinosyn pathway of Saccharopolyspora spinosa. J Am Chem Soc 130:4954-67 (2008) PMID:18345667
Useglio M et al. TDP-L-megosamine biosynthesis pathway elucidation and megalomicin a production in Escherichia coli. Appl Environ Microbiol 76:3869-77 (2010) PMID:20418422
